MIBiG BGC0000589: microcin M

Organism: Escherichia coli Nissle 1917 (NCBI taxon 316435)
Biosynthetic class: ribosomal, RiPP (RiPP type Microcin)
Locus: AJ586887.1, positions 37233-45653
Annotation: completeness unknown, quality questionable.

Compounds
- microcin M: bioactivity: surfactant

Genes, in cluster order
- mchX (CAE55697.1): protein MchX
- mchI (CAE55698.1): microcin H47 immunity protein MchI
- mchB (CAE55699.1): microcin H47 precursor
- mchC (CAE55700.1): MchC protein
- mchD (CAE55701.1): MchD protein
- mchE (CAE55702.1): microcin H47 secretion protein mchE. predicted role: transport
- mchF (CAE55703.1): probable microcin H47 secretion ATP-binding protein mchF. predicted role: transport; domains Peptidase_C39
- mcmI (CAE55704.1): hypothetical protein McmI
- mcmA (CAE55705.1): McmA protein
- mcmM (CAE55706.1): McmM protein. predicted role: biosynthetic, additional; domains Abi
- CAE55707.1: hypothetical protein

References: PMID 12949180